Organism: Mus musculus

Components:
- iron cation (CHEBI:24875)
- FAD(3-) (CHEBI:57692)
- Coq7 (NADPH-dependent 3-demethoxyubiquinone 3-hydroxylase, mitochondrial, UniProt P97478)
- Coq4 (Ubiquinone biosynthesis protein COQ4 homolog, mitochondrial, UniProt Q8BGB8)
- Coq3 (Ubiquinone biosynthesis O-methyltransferase, mitochondrial, UniProt Q8BMS4)
- Coq9 (Ubiquinone biosynthesis protein COQ9, mitochondrial, UniProt Q8K1Z0)
- Coq6 (Ubiquinone biosynthesis monooxygenase COQ6, mitochondrial, UniProt Q8R1S0)
- Coq5 (2-methoxy-6-polyprenyl-1,4-benzoquinol methylase, mitochondrial, UniProt Q9CXI0)

Evidence: biological system reconstruction evidence based on orthology evidence used in manual assertion (ECO:0005544)
References: PMID 28927698

Complex: CoQ biosynthetic complex
Complex Portal accession: CPX-3662
Also called: Complex Q; CoQ-synthome complex

Required for the synthesis of Coenzyme Q (CoQ), an isoprenylated benzoquinone which functions as an electron carrier from complex I or II to complex III in the inner mitochondrial membrane and which also acts as an antioxidant preventing the oxidation of lipoproteins and the plasma membrane. Assembly of the complex appears to be triggered by 4-hydroxyl-3-hexaprenyl benzoate (HHB) which is a precursor of CoQ.

Gene Ontology: 3-demethylubiquinol-n 3-O-methyltransferase activity (GO:0061542); 3,4-dihydroxy-5-polyprenylbenzoic acid O-methyltransferase activityenzoate methyltransferase activity (GO:0010420); mitochondrial inner membrane (GO:0005743); ubiquinone biosynthetic process (GO:0006744); oxidoreductase activity, acting on paired donors, with incorporation or reduction of molecular oxygen, NAD(P)H as one donor, and incorporation of one atom of oxygen (GO:0016709); oxidoreductase activity, acting on paired donors, with incorporation or reduction of molecular oxygen, reduced flavin or flavoprotein as one donor, and incorporation of one atom of oxygen (GO:0016712); 2-polyprenyl-6-methoxy-1,4-benzoquinone methyltransferase activity (GO:0008425)